One subsystem of iHN637, a genome-scale metabolic model of Clostridium ljungdahlii DSM 13528: 8 reactions and 11 genes.

1. Acetaldehyde dehydrogenase (acetylating), EC 1.2.1.10
   Acetyl-CoA + H+ + NADH => Acetaldehyde + CoA + NAD+  (cytosol)
   Genes: CLJU_RS08095 or CLJU_RS08100 or CLJU_RS05870

2. Acetate kinase, EC 2.7.2.15, 2.7.2.1
   Acetate + ATP <=> Acetyl phosphate + ADP  (cytosol)
   Genes: CLJU_RS06265

3. Phosphotransacetylase, EC 2.3.1.8
   Acetyl-CoA + Phosphate <=> Acetyl phosphate + CoA  (cytosol)
   Genes: CLJU_RS06260

4. Acetaldehyde:ferredoxin oxidoreductase
   Acetate + Ferredoxin (reduced form 4:2) + 3 H+ => Acetaldehyde + Ferredoxin (oxidized form 4:2) + H2O  (cytosol)
   Genes: CLJU_RS09915 or CLJU_RS09865

5. Mannose-6-phosphate isomerase, EC 5.3.1.8
   D-Mannose 6-phosphate <=> D-Fructose 6-phosphate  (cytosol)
   Genes: CLJU_RS19425

6. Phosphopentomutase, EC 5.4.2.7, 5.4.2.2
   Alpha-D-Ribose 1-phosphate <=> Alpha-D-Ribose 5-phosphate  (cytosol)
   Genes: CLJU_RS08920

7. Ribose-5-phosphate isomerase, EC 5.3.1.6
   Alpha-D-Ribose 5-phosphate <=> D-Ribulose 5-phosphate  (cytosol)
   Genes: CLJU_RS01130

8. Ribulose 5-phosphate 3-epimerase, EC 5.1.3.1
   D-Ribulose 5-phosphate <=> D-Xylulose 5-phosphate  (cytosol)
   Genes: CLJU_RS06205

Genes: CLJU_RS08095, CLJU_RS08100, CLJU_RS05870, CLJU_RS06265, CLJU_RS09915, CLJU_RS09865, CLJU_RS19425, CLJU_RS06260, CLJU_RS06205, CLJU_RS01130, CLJU_RS08920

Subsystem: Central Metabolism